E2F2 (Homo sapiens): relations recorded in Comparative Toxicogenomics Database
Gene-to-gene relations here were derived automatically, often by joining two papers through a shared chemical. They need not mean that one gene acts on the other.

E2F2 changes the state of RB1 [PMID 20473330].
E2F2 controls expression of CCNA2 [PMID 20100483]; RNR2 [PMID 20100483].
E2F2 has its expression controlled by BDNF [PMID 33713149]; GDNF [PMID 33713149]; NOG [PMID 27188386]; TGFB1 [PMID 30165855]; TGFB3 [PMID 33713149].
E2F2 has its state changed by CYP2A6 [PMID 16862215].
E2F2 is affected by 17beta-estradiol [PMID 28880708, 30165855]; 2,2',4,4'-Tetrabromodiphenyl ether [PMID 26988655]; 2,3,7,8-tetrachlorodibenzodioxine [PMID 21570461, 21802500, 22574217, 24058054]; 3',5'-cyclic AMP [PMID 33713149]; 5-fluorouracil [PMID 11300326, 34151400]; Arsenic [PMID 19945496, 32525701]; Arsenic Trioxide [PMID 17530438]; BKM120 [PMID 36139627]; Copper [PMID 30911355]; Enterolactone [PMID 19167446]; GW 3965 [PMID 31437187]; L-ascorbic acid [PMID 33713149]; Lasiocarpine [PMID 32234424]; N-benzyloxycarbonyl-L-leucyl-L-leucyl-L-leucinal [PMID 31806706]; N-methyl-4-phenylpyridinium [PMID 24810058]; Nicotine [PMID 16862215]; Resveratrol [PMID 19167446]; S-(1,2-dichlorovinyl)-L-cysteine [PMID 35811015]; acrylamide [PMID 32763439]; aflatoxin B1 [PMID 21641981, 27153756]; all-trans-retinoic acid [PMID 23724009, 33167477]; amphotericin B [PMID 28534445]; atrazine [PMID 22378314]; belinostat [PMID 26272509]; benzo[a]pyrene [PMID 20064835, 21802500, 27901495, 32234424, 33411230].
E2F2 is affected by bisphenol A [PMID 33670352]; butan-1-ol [PMID 29432896]; calcitriol [PMID 21592394]; cannabidiol [PMID 33244087, 36519830]; carbamazepine [PMID 24752500]; chelator [PMID 30911355]; cilostazol [PMID 15723965]; cisplatin [PMID 27594783]; coumestrol [PMID 19167446]; diclofenac [PMID 24752500]; dioxygen [PMID 26516004]; dorsomorphin [PMID 27188386]; ethanol [PMID 29432896]; eugenol [PMID 15574415]; genistein [PMID 18847459]; harmine [PMID 25751815]; hydrogen peroxide [PMID 20044591]; lead(0) [PMID 28903495]; leflunomide [PMID 28988120]; lipopolysaccharide [PMID 35811015]; methylarsonous acid [PMID 19945496]; methylmercury chloride [PMID 28001369]; niclosamide [PMID 36318118]; ochratoxin A [PMID 30763683]; palbociclib [PMID 22869556].
E2F2 is affected by panobinostat [PMID 26272509, 27188386]; paracetamol [PMID 22230336]; perfluorooctanoic acid [PMID 36326898]; phenylmercury acetate [PMID 26272509, 27188386]; quercetin [PMID 14715546, 23727915]; raloxifene hydrochloride [PMID 16497877]; ritonavir [PMID 19386116]; silicon dioxide [PMID 23806026]; silver(1+) nitrate [PMID 22831968]; sodium arsenite [PMID 28595984, 28880708, 34032870]; sotorasib [PMID 36139627]; sunitinib [PMID 31533062]; testosterone [PMID 21592394]; thapsigargin [PMID 22378314]; trametinib [PMID 36139627]; triclosan [PMID 30510588]; troglitazone [PMID 19140230]; tunicamycin [PMID 22378314]; urethane [PMID 28818685]; valproic acid [PMID 25979313, 28001369]; zoledronic acid [PMID 20977926].
E2F2 is in a complex with BRD4; CDC25A; CDC6.